L-homocysteine biosynthesis in Rhizobium etli (strain CIAT 652)

Class: Amino-acid biosynthesis

Sub-pathway: L-homocysteine from S-adenosyl-L-homocysteine
Step 1 of 1: Adenosylhomocysteinase, gene ahcY (RHECIAT_CH0000032), UniProt B3PVW2, EC 3.13.2.1
  S-adenosyl-L-homocysteine + H2O = L-homocysteine + adenosine [RHEA:21708]
  Cofactors: NAD(+)
  Location: Cytoplasm
  Evidence for the pathway: by sequence model
